Coumestrol (part 6 of 8)
Homo sapiens, Comparative Toxicogenomics Database, MeSH D003375

- [Coumestrol co-treated with 2,3-bis(3'-hydroxybenzyl)butyrolactone] results in increased expression of NR2F6 mRNA (PMID 19167446)
- [Coumestrol co-treated with Resveratrol] results in decreased expression of NR3C1 mRNA (PMID 19167446)
- [Coumestrol co-treated with 2,3-bis(3'-hydroxybenzyl)butyrolactone] results in decreased expression of NR4A2 mRNA (PMID 19167446)
- [Coumestrol co-treated with 2,3-bis(3'-hydroxybenzyl)butyrolactone] results in decreased expression of NRCAM mRNA (PMID 19167446)
- [Coumestrol co-treated with 2,3-bis(3'-hydroxybenzyl)butyrolactone] results in increased expression of NRM mRNA (PMID 19167446)
- [Coumestrol co-treated with Resveratrol] results in increased expression of NRM mRNA (PMID 19167446)
- [Coumestrol co-treated with 2,3-bis(3'-hydroxybenzyl)butyrolactone] results in increased expression of NSD2 mRNA (PMID 19167446)
- [Coumestrol co-treated with Resveratrol] results in increased expression of NSD2 mRNA (PMID 19167446)
- [Coumestrol co-treated with 2,3-bis(3'-hydroxybenzyl)butyrolactone] results in decreased expression of NT5E mRNA (PMID 19167446)
- [Coumestrol co-treated with 2,3-bis(3'-hydroxybenzyl)butyrolactone] results in decreased expression of NTN4 mRNA (PMID 19167446)
- [Coumestrol co-treated with Resveratrol] results in decreased expression of NTN4 mRNA (PMID 19167446)
- [Coumestrol co-treated with 2,3-bis(3'-hydroxybenzyl)butyrolactone] results in decreased expression of NUAK1 mRNA (PMID 19167446)
- [Coumestrol co-treated with 2,3-bis(3'-hydroxybenzyl)butyrolactone] results in increased expression of NUDT1 mRNA (PMID 19167446)
- [Coumestrol co-treated with Resveratrol] results in increased expression of NUDT1 mRNA (PMID 19167446)
- [Coumestrol co-treated with Resveratrol] results in decreased expression of NUDT16 mRNA (PMID 19167446)
- [Coumestrol co-treated with 2,3-bis(3'-hydroxybenzyl)butyrolactone] results in increased expression of NUP107 mRNA (PMID 19167446)
- [Coumestrol co-treated with Resveratrol] results in increased expression of NUP107 mRNA (PMID 19167446)
- [Coumestrol co-treated with 2,3-bis(3'-hydroxybenzyl)butyrolactone] results in increased expression of NUP155 mRNA (PMID 19167446)
- [Coumestrol co-treated with Resveratrol] results in increased expression of NUP155 mRNA (PMID 19167446)
- [Coumestrol co-treated with 2,3-bis(3'-hydroxybenzyl)butyrolactone] results in increased expression of NUP210 mRNA (PMID 19167446)
- [Coumestrol co-treated with Resveratrol] results in increased expression of NUP210 mRNA (PMID 19167446)
- [Coumestrol co-treated with 2,3-bis(3'-hydroxybenzyl)butyrolactone] results in increased expression of NUP62CL mRNA (PMID 19167446)
- [Coumestrol co-treated with 2,3-bis(3'-hydroxybenzyl)butyrolactone] results in increased expression of NUSAP1 mRNA (PMID 19167446)
- [Coumestrol co-treated with Resveratrol] results in increased expression of NUSAP1 mRNA (PMID 19167446)
- [Coumestrol co-treated with 2,3-bis(3'-hydroxybenzyl)butyrolactone] results in increased expression of OAZ2 mRNA (PMID 19167446)
- [Coumestrol co-treated with 2,3-bis(3'-hydroxybenzyl)butyrolactone] results in increased expression of ODF2 mRNA (PMID 19167446)
- [Coumestrol co-treated with 2,3-bis(3'-hydroxybenzyl)butyrolactone] results in increased expression of OIP5 mRNA (PMID 19167446)
- [Coumestrol co-treated with Resveratrol] results in increased expression of OIP5 mRNA (PMID 19167446)
- [Coumestrol co-treated with 2,3-bis(3'-hydroxybenzyl)butyrolactone] results in increased expression of OLFM1 mRNA (PMID 19167446)
- [Coumestrol co-treated with Resveratrol] results in increased expression of OLFM1 mRNA (PMID 19167446)
- [Coumestrol co-treated with 2,3-bis(3'-hydroxybenzyl)butyrolactone] results in decreased expression of OPTN mRNA (PMID 19167446)
- [Coumestrol co-treated with 2,3-bis(3'-hydroxybenzyl)butyrolactone] results in increased expression of ORC1 mRNA (PMID 19167446)
- [Coumestrol co-treated with Resveratrol] results in increased expression of ORC1 mRNA (PMID 19167446)
- [Coumestrol co-treated with 2,3-bis(3'-hydroxybenzyl)butyrolactone] results in increased expression of ORC6 mRNA (PMID 19167446)
- [Coumestrol co-treated with Resveratrol] results in increased expression of ORC6 mRNA (PMID 19167446)
- [Coumestrol co-treated with 2,3-bis(3'-hydroxybenzyl)butyrolactone] results in decreased expression of OSBPL2 mRNA (PMID 19167446)
- [Coumestrol co-treated with 2,3-bis(3'-hydroxybenzyl)butyrolactone] results in decreased expression of OSER1 mRNA (PMID 19167446)
- [Coumestrol co-treated with 2,3-bis(3'-hydroxybenzyl)butyrolactone] results in decreased expression of OTUD1 mRNA (PMID 19167446)
- [Coumestrol co-treated with 2,3-bis(3'-hydroxybenzyl)butyrolactone] results in increased expression of OXCT1 mRNA (PMID 19167446)
- [Coumestrol co-treated with Resveratrol] results in increased expression of OXCT1 mRNA (PMID 19167446)
- [Coumestrol co-treated with 2,3-bis(3'-hydroxybenzyl)butyrolactone] results in decreased expression of OXTR mRNA (PMID 19167446)
- [Coumestrol co-treated with Resveratrol] results in decreased expression of OXTR mRNA (PMID 19167446)
- [Coumestrol co-treated with 2,3-bis(3'-hydroxybenzyl)butyrolactone] results in increased expression of P4HB mRNA (PMID 19167446)
- [Coumestrol co-treated with 2,3-bis(3'-hydroxybenzyl)butyrolactone] results in increased expression of PAICS mRNA (PMID 19167446)
- [Coumestrol co-treated with Resveratrol] results in increased expression of PAICS mRNA (PMID 19167446)
- [Coumestrol co-treated with 2,3-bis(3'-hydroxybenzyl)butyrolactone] results in decreased expression of PAPSS2 mRNA (PMID 19167446)
- [Coumestrol co-treated with Resveratrol] results in decreased expression of PAQR5 mRNA (PMID 19167446)
- [Coumestrol co-treated with 2,3-bis(3'-hydroxybenzyl)butyrolactone] results in increased expression of PARP1 mRNA (PMID 19167446)
- [Coumestrol co-treated with Resveratrol] results in increased expression of PARP1 mRNA (PMID 19167446)
- [Coumestrol co-treated with 2,3-bis(3'-hydroxybenzyl)butyrolactone] results in increased expression of PARP2 mRNA (PMID 19167446)
- [Coumestrol co-treated with Resveratrol] results in increased expression of PARP2 mRNA (PMID 19167446)
- [Coumestrol co-treated with 2,3-bis(3'-hydroxybenzyl)butyrolactone] results in increased expression of PARPBP mRNA (PMID 19167446)
- [Coumestrol co-treated with Resveratrol] results in increased expression of PARPBP mRNA (PMID 19167446)
- [Coumestrol co-treated with 2,3-bis(3'-hydroxybenzyl)butyrolactone] results in decreased expression of PARVA mRNA (PMID 19167446)
- [Coumestrol co-treated with 2,3-bis(3'-hydroxybenzyl)butyrolactone] results in decreased expression of PAWR mRNA (PMID 19167446)
- [Coumestrol co-treated with 2,3-bis(3'-hydroxybenzyl)butyrolactone] results in increased expression of PBK mRNA (PMID 19167446)
- [Coumestrol co-treated with Resveratrol] results in increased expression of PBK mRNA (PMID 19167446)
- [Coumestrol co-treated with Resveratrol] results in decreased expression of PBX1 mRNA (PMID 19167446)
- [Coumestrol co-treated with 2,3-bis(3'-hydroxybenzyl)butyrolactone] results in increased expression of PCK2 mRNA (PMID 19167446)
- [Coumestrol co-treated with 2,3-bis(3'-hydroxybenzyl)butyrolactone] results in increased expression of PCLAF mRNA (PMID 19167446)
- [Coumestrol co-treated with Resveratrol] results in increased expression of PCLAF mRNA (PMID 19167446)
- [Coumestrol co-treated with 2,3-bis(3'-hydroxybenzyl)butyrolactone] results in decreased expression of PCMTD1 mRNA (PMID 19167446)
- [Coumestrol co-treated with 2,3-bis(3'-hydroxybenzyl)butyrolactone] results in increased expression of PCNA mRNA (PMID 19167446)
- [Coumestrol co-treated with Resveratrol] results in increased expression of PCNA mRNA (PMID 19167446)
- [Coumestrol co-treated with 2,3-bis(3'-hydroxybenzyl)butyrolactone] results in increased expression of PCNT mRNA (PMID 19167446)
- [Coumestrol co-treated with Resveratrol] results in increased expression of PCP4 mRNA (PMID 19167446)
- [Coumestrol co-treated with 2,3-bis(3'-hydroxybenzyl)butyrolactone] results in decreased expression of PCSK6 mRNA (PMID 19167446)
- [Coumestrol co-treated with Resveratrol] results in decreased expression of PCSK6 mRNA (PMID 19167446)
- [Coumestrol co-treated with 2,3-bis(3'-hydroxybenzyl)butyrolactone] results in decreased expression of PDCD6IP mRNA (PMID 19167446)
- [Coumestrol co-treated with 2,3-bis(3'-hydroxybenzyl)butyrolactone] results in increased expression of PDIA3 mRNA (PMID 19167446)
- [Coumestrol co-treated with 2,3-bis(3'-hydroxybenzyl)butyrolactone] results in increased expression of PDIA6 mRNA (PMID 19167446)
- [Coumestrol co-treated with 2,3-bis(3'-hydroxybenzyl)butyrolactone] results in decreased expression of PDLIM1 mRNA (PMID 19167446)
- [Coumestrol co-treated with Resveratrol] results in decreased expression of PDLIM1 mRNA (PMID 19167446)
- [Coumestrol co-treated with Resveratrol] results in increased expression of PDSS1 mRNA (PMID 19167446)
- [Coumestrol co-treated with 2,3-bis(3'-hydroxybenzyl)butyrolactone] results in increased expression of PDZK1 mRNA (PMID 19167446)
- [Coumestrol co-treated with Resveratrol] results in increased expression of PDZK1 mRNA (PMID 19167446)
- [Coumestrol co-treated with 2,3-bis(3'-hydroxybenzyl)butyrolactone] results in increased expression of PFKL mRNA (PMID 19167446)
- [Coumestrol co-treated with 2,3-bis(3'-hydroxybenzyl)butyrolactone] results in decreased expression of PGGT1B mRNA (PMID 19167446)
- [Coumestrol co-treated with 2,3-bis(3'-hydroxybenzyl)butyrolactone] results in decreased expression of PGM2L1 mRNA (PMID 19167446)
- [Coumestrol co-treated with Resveratrol] results in decreased expression of PGM2L1 mRNA (PMID 19167446)
- [Coumestrol co-treated with 2,3-bis(3'-hydroxybenzyl)butyrolactone] results in decreased expression of PGM3 mRNA (PMID 19167446)
- [Coumestrol co-treated with 2,3-bis(3'-hydroxybenzyl)butyrolactone] results in increased expression of PGRMC1 mRNA (PMID 19167446)
- [Coumestrol co-treated with 2,3-bis(3'-hydroxybenzyl)butyrolactone] results in decreased expression of PGRMC2 mRNA (PMID 19167446)
- [Coumestrol co-treated with 2,3-bis(3'-hydroxybenzyl)butyrolactone] results in decreased expression of PHACTR2 mRNA (PMID 19167446)
- [Coumestrol co-treated with 2,3-bis(3'-hydroxybenzyl)butyrolactone] results in increased expression of PHF19 mRNA (PMID 19167446)
- [Coumestrol co-treated with Resveratrol] results in increased expression of PHF19 mRNA (PMID 19167446)
- [Coumestrol co-treated with 2,3-bis(3'-hydroxybenzyl)butyrolactone] results in decreased expression of PHF20L1 mRNA (PMID 19167446)
- [Coumestrol co-treated with 2,3-bis(3'-hydroxybenzyl)butyrolactone] results in decreased expression of PHLDA2 mRNA (PMID 19167446)
- [Coumestrol co-treated with 2,3-bis(3'-hydroxybenzyl)butyrolactone] results in decreased expression of PHLDB2 mRNA (PMID 19167446)
- [Coumestrol co-treated with Resveratrol] results in decreased expression of PHLDB2 mRNA (PMID 19167446)
- [Coumestrol co-treated with Resveratrol] results in increased expression of PHTF1 mRNA (PMID 19167446)
- [Coumestrol co-treated with 2,3-bis(3'-hydroxybenzyl)butyrolactone] results in decreased expression of PIK3C3 mRNA (PMID 19167446)
- [Coumestrol co-treated with 2,3-bis(3'-hydroxybenzyl)butyrolactone] results in increased expression of PIMREG mRNA (PMID 19167446)
- [Coumestrol co-treated with Resveratrol] results in increased expression of PIMREG mRNA (PMID 19167446)
- [Coumestrol co-treated with 2,3-bis(3'-hydroxybenzyl)butyrolactone] results in increased expression of PKIB mRNA (PMID 19167446)
- [Coumestrol co-treated with Resveratrol] results in increased expression of PKIB mRNA (PMID 19167446)
- [Coumestrol co-treated with 2,3-bis(3'-hydroxybenzyl)butyrolactone] results in increased expression of PKM mRNA (PMID 19167446)
- [Coumestrol co-treated with 2,3-bis(3'-hydroxybenzyl)butyrolactone] results in increased expression of PKMYT1 mRNA (PMID 19167446)
- [Coumestrol co-treated with 2,3-bis(3'-hydroxybenzyl)butyrolactone] results in increased expression of PLCXD1 mRNA (PMID 19167446)
- [Coumestrol co-treated with 2,3-bis(3'-hydroxybenzyl)butyrolactone] results in decreased expression of PLEKHA5 mRNA (PMID 19167446)
- [Coumestrol co-treated with Resveratrol] results in decreased expression of PLEKHA5 mRNA (PMID 19167446)
- [Coumestrol co-treated with 2,3-bis(3'-hydroxybenzyl)butyrolactone] results in decreased expression of PLEKHB2 mRNA (PMID 19167446)
- [Coumestrol co-treated with Resveratrol] results in decreased expression of PLEKHF2 mRNA (PMID 19167446)
- [Coumestrol co-treated with 2,3-bis(3'-hydroxybenzyl)butyrolactone] results in increased expression of PLK1 mRNA (PMID 19167446)
- [Coumestrol co-treated with Resveratrol] results in increased expression of PLK1 mRNA (PMID 19167446)
- [Coumestrol co-treated with 2,3-bis(3'-hydroxybenzyl)butyrolactone] results in increased expression of PLK4 mRNA (PMID 19167446)
- [Coumestrol co-treated with Resveratrol] results in increased expression of PLK4 mRNA (PMID 19167446)
- [Coumestrol co-treated with 2,3-bis(3'-hydroxybenzyl)butyrolactone] results in increased expression of PLOD2 mRNA (PMID 19167446)
- [Coumestrol co-treated with Resveratrol] results in increased expression of PLOD2 mRNA (PMID 19167446)
- [Coumestrol co-treated with Resveratrol] results in decreased expression of PLPP2 mRNA (PMID 19167446)
- [Coumestrol co-treated with Resveratrol] results in increased expression of PMAIP1 mRNA (PMID 19167446)
- [Coumestrol co-treated with 2,3-bis(3'-hydroxybenzyl)butyrolactone] results in decreased expression of PMEPA1 mRNA (PMID 19167446)
- [Coumestrol co-treated with Resveratrol] results in decreased expression of PMP22 mRNA (PMID 19167446)
- [Coumestrol co-treated with 2,3-bis(3'-hydroxybenzyl)butyrolactone] results in decreased expression of PMPCB mRNA (PMID 19167446)
- [Coumestrol co-treated with Resveratrol] results in increased expression of PMS1 mRNA (PMID 19167446)
- [Coumestrol co-treated with 2,3-bis(3'-hydroxybenzyl)butyrolactone] results in increased expression of PNP mRNA (PMID 19167446)
- [Coumestrol co-treated with Resveratrol] results in increased expression of PNP mRNA (PMID 19167446)
- [Coumestrol co-treated with Resveratrol] results in decreased expression of PNRC1 mRNA (PMID 19167446)
- [Coumestrol co-treated with 2,3-bis(3'-hydroxybenzyl)butyrolactone] results in increased expression of POLA1 mRNA (PMID 19167446)
- [Coumestrol co-treated with Resveratrol] results in increased expression of POLA1 mRNA (PMID 19167446)
- [Coumestrol co-treated with 2,3-bis(3'-hydroxybenzyl)butyrolactone] results in increased expression of POLA2 mRNA (PMID 19167446)
- [Coumestrol co-treated with Resveratrol] results in increased expression of POLA2 mRNA (PMID 19167446)
- [Coumestrol co-treated with 2,3-bis(3'-hydroxybenzyl)butyrolactone] results in increased expression of POLD1 mRNA (PMID 19167446)
- [Coumestrol co-treated with Resveratrol] results in increased expression of POLD1 mRNA (PMID 19167446)
- [Coumestrol co-treated with 2,3-bis(3'-hydroxybenzyl)butyrolactone] results in increased expression of POLD2 mRNA (PMID 19167446)
- [Coumestrol co-treated with Resveratrol] results in increased expression of POLD2 mRNA (PMID 19167446)
- [Coumestrol co-treated with 2,3-bis(3'-hydroxybenzyl)butyrolactone] results in increased expression of POLD3 mRNA (PMID 19167446)
- [Coumestrol co-treated with Resveratrol] results in increased expression of POLD3 mRNA (PMID 19167446)
- [Coumestrol co-treated with 2,3-bis(3'-hydroxybenzyl)butyrolactone] results in increased expression of POLE mRNA (PMID 19167446)
- [Coumestrol co-treated with 2,3-bis(3'-hydroxybenzyl)butyrolactone] results in increased expression of POLE2 mRNA (PMID 19167446)
- [Coumestrol co-treated with Resveratrol] results in increased expression of POLE2 mRNA (PMID 19167446)
- [Coumestrol co-treated with 2,3-bis(3'-hydroxybenzyl)butyrolactone] results in increased expression of POLE3 mRNA (PMID 19167446)
- [Coumestrol co-treated with Resveratrol] results in decreased expression of POLI mRNA (PMID 19167446)
- [Coumestrol co-treated with 2,3-bis(3'-hydroxybenzyl)butyrolactone] results in increased expression of PPAT mRNA (PMID 19167446)
- [Coumestrol co-treated with 2,3-bis(3'-hydroxybenzyl)butyrolactone] results in increased expression of PPIF mRNA (PMID 19167446)
- [Coumestrol co-treated with Resveratrol] results in increased expression of PPIF mRNA (PMID 19167446)
- [Coumestrol co-treated with 2,3-bis(3'-hydroxybenzyl)butyrolactone] results in decreased expression of PPL mRNA (PMID 19167446)
- [Coumestrol co-treated with Resveratrol] results in decreased expression of PPL mRNA (PMID 19167446)
- [Coumestrol co-treated with Resveratrol] results in increased expression of PPM1E mRNA (PMID 19167446)
- [Coumestrol co-treated with 2,3-bis(3'-hydroxybenzyl)butyrolactone] results in increased expression of PPP1R10 mRNA (PMID 19167446)
- [Coumestrol co-treated with 2,3-bis(3'-hydroxybenzyl)butyrolactone] results in decreased expression of PPP2R2A mRNA (PMID 19167446)
- [Coumestrol co-treated with 2,3-bis(3'-hydroxybenzyl)butyrolactone] results in decreased expression of PPP2R3A mRNA (PMID 19167446)
- [Coumestrol co-treated with 2,3-bis(3'-hydroxybenzyl)butyrolactone] results in decreased expression of PPP3CC mRNA (PMID 19167446)
- [Coumestrol co-treated with 2,3-bis(3'-hydroxybenzyl)butyrolactone] results in increased expression of PRDX4 mRNA (PMID 19167446)
- [Coumestrol co-treated with 2,3-bis(3'-hydroxybenzyl)butyrolactone] results in increased expression of PREX1 mRNA (PMID 19167446)
- [Coumestrol co-treated with 2,3-bis(3'-hydroxybenzyl)butyrolactone] results in increased expression of PRIM1 mRNA (PMID 19167446)
- [Coumestrol co-treated with Resveratrol] results in increased expression of PRIM1 mRNA (PMID 19167446)
- [Coumestrol co-treated with 2,3-bis(3'-hydroxybenzyl)butyrolactone] results in increased expression of PRIM2 mRNA (PMID 19167446)
- [Coumestrol co-treated with Resveratrol] results in increased expression of PRIM2 mRNA (PMID 19167446)
- [Coumestrol co-treated with 2,3-bis(3'-hydroxybenzyl)butyrolactone] results in increased expression of PRKDC mRNA (PMID 19167446)
- [Coumestrol co-treated with Resveratrol] results in decreased expression of PROM2 mRNA (PMID 19167446)
- [Coumestrol co-treated with 2,3-bis(3'-hydroxybenzyl)butyrolactone] results in increased expression of PRPF4 mRNA (PMID 19167446)
- [Coumestrol co-treated with Resveratrol] results in increased expression of PRPF4 mRNA (PMID 19167446)
- [Coumestrol co-treated with Resveratrol] results in increased expression of PRPS2 mRNA (PMID 19167446)
- [Coumestrol co-treated with 2,3-bis(3'-hydroxybenzyl)butyrolactone] results in increased expression of PRR14 mRNA (PMID 19167446)
- [Coumestrol co-treated with 2,3-bis(3'-hydroxybenzyl)butyrolactone] results in increased expression of PRRC2A mRNA (PMID 19167446)
- [Coumestrol co-treated with 2,3-bis(3'-hydroxybenzyl)butyrolactone] results in decreased expression of PRRC2C mRNA (PMID 19167446)
- [Coumestrol co-treated with 2,3-bis(3'-hydroxybenzyl)butyrolactone] results in decreased expression of PRRT3 mRNA (PMID 19167446)
- [Coumestrol co-treated with 2,3-bis(3'-hydroxybenzyl)butyrolactone] results in decreased expression of PRSS23 mRNA (PMID 19167446)
- [Coumestrol co-treated with Resveratrol] results in decreased expression of PRSS23 mRNA (PMID 19167446)
- [Coumestrol co-treated with Resveratrol] results in decreased expression of PRSS8 mRNA (PMID 19167446)
- [Coumestrol co-treated with 2,3-bis(3'-hydroxybenzyl)butyrolactone] results in increased expression of PSIP1 mRNA (PMID 19167446)
- [Coumestrol co-treated with Resveratrol] results in increased expression of PSIP1 mRNA (PMID 19167446)
- [Coumestrol co-treated with 2,3-bis(3'-hydroxybenzyl)butyrolactone] results in increased expression of PSMC3 mRNA (PMID 19167446)
- [Coumestrol co-treated with Resveratrol] results in increased expression of PSMC3 mRNA (PMID 19167446)
- [Coumestrol co-treated with Resveratrol] results in increased expression of PSMC3IP mRNA (PMID 19167446)
- [Coumestrol co-treated with Resveratrol] results in increased expression of PSMG3 mRNA (PMID 19167446)
- [Coumestrol co-treated with 2,3-bis(3'-hydroxybenzyl)butyrolactone] results in increased expression of PSRC1 mRNA (PMID 19167446)
- [Coumestrol co-treated with Resveratrol] results in increased expression of PSRC1 mRNA (PMID 19167446)
- [Coumestrol co-treated with 2,3-bis(3'-hydroxybenzyl)butyrolactone] results in increased expression of PTBP1 mRNA (PMID 19167446)
- [Coumestrol co-treated with 2,3-bis(3'-hydroxybenzyl)butyrolactone] results in increased expression of PTGES mRNA (PMID 19167446)
- [Coumestrol co-treated with Resveratrol] results in increased expression of PTGES mRNA (PMID 19167446)
- [Coumestrol co-treated with 2,3-bis(3'-hydroxybenzyl)butyrolactone] results in increased expression of PTP4A1 mRNA (PMID 19167446)
- [Coumestrol co-treated with 2,3-bis(3'-hydroxybenzyl)butyrolactone] results in decreased expression of PTPN12 mRNA (PMID 19167446)
- [Coumestrol co-treated with Resveratrol] results in decreased expression of PTPN12 mRNA (PMID 19167446)
- [Coumestrol co-treated with 2,3-bis(3'-hydroxybenzyl)butyrolactone] results in decreased expression of PTPN21 mRNA (PMID 19167446)
- [Coumestrol co-treated with Resveratrol] results in decreased expression of PTPN21 mRNA (PMID 19167446)
- [Coumestrol co-treated with Resveratrol] results in decreased expression of PTPRF mRNA (PMID 19167446)
- [Coumestrol co-treated with 2,3-bis(3'-hydroxybenzyl)butyrolactone] results in increased expression of PTTG1 mRNA (PMID 19167446)
- [Coumestrol co-treated with Resveratrol] results in increased expression of PTTG1 mRNA (PMID 19167446)
- [Coumestrol co-treated with 2,3-bis(3'-hydroxybenzyl)butyrolactone] results in decreased expression of PUS3 mRNA (PMID 19167446)
- [Coumestrol co-treated with 2,3-bis(3'-hydroxybenzyl)butyrolactone] results in decreased expression of PYROXD1 mRNA (PMID 19167446)
- [Coumestrol co-treated with 2,3-bis(3'-hydroxybenzyl)butyrolactone] results in increased expression of QSER1 mRNA (PMID 19167446)
- [Coumestrol co-treated with 2,3-bis(3'-hydroxybenzyl)butyrolactone] results in decreased expression of RAB2 mRNA (PMID 19167446)
- [Coumestrol co-treated with 2,3-bis(3'-hydroxybenzyl)butyrolactone] results in increased expression of RAB31 mRNA (PMID 19167446)
- [Coumestrol co-treated with Resveratrol] results in increased expression of RAB31 mRNA (PMID 19167446)
- [Coumestrol co-treated with 2,3-bis(3'-hydroxybenzyl)butyrolactone] results in decreased expression of RAB32 mRNA (PMID 19167446)
- [Coumestrol co-treated with 2,3-bis(3'-hydroxybenzyl)butyrolactone] results in decreased expression of RAB40B mRNA (PMID 19167446)
- [Coumestrol co-treated with 2,3-bis(3'-hydroxybenzyl)butyrolactone] results in increased expression of RAB8A mRNA (PMID 19167446)
- [Coumestrol co-treated with 2,3-bis(3'-hydroxybenzyl)butyrolactone] results in increased expression of RACGAP1 mRNA (PMID 19167446)
- [Coumestrol co-treated with Resveratrol] results in increased expression of RACGAP1 mRNA (PMID 19167446)
- [Coumestrol co-treated with 2,3-bis(3'-hydroxybenzyl)butyrolactone] results in increased expression of RAD21 mRNA (PMID 19167446)
- [Coumestrol co-treated with 2,3-bis(3'-hydroxybenzyl)butyrolactone] results in increased expression of RAD51 mRNA (PMID 19167446)
- [Coumestrol co-treated with Resveratrol] results in increased expression of RAD51 mRNA (PMID 19167446)
- [Coumestrol co-treated with 2,3-bis(3'-hydroxybenzyl)butyrolactone] results in increased expression of RAD51AP1 mRNA (PMID 19167446)
- [Coumestrol co-treated with Resveratrol] results in increased expression of RAD51AP1 mRNA (PMID 19167446)
- [Coumestrol co-treated with 2,3-bis(3'-hydroxybenzyl)butyrolactone] results in increased expression of RAD51C mRNA (PMID 19167446)
- [Coumestrol co-treated with Resveratrol] results in increased expression of RAD51C mRNA (PMID 19167446)
- [Coumestrol co-treated with 2,3-bis(3'-hydroxybenzyl)butyrolactone] results in increased expression of RAD54B mRNA (PMID 19167446)
- [Coumestrol co-treated with Resveratrol] results in increased expression of RAD54B mRNA (PMID 19167446)
- [Coumestrol co-treated with 2,3-bis(3'-hydroxybenzyl)butyrolactone] results in increased expression of RAD54L mRNA (PMID 19167446)
- [Coumestrol co-treated with Resveratrol] results in increased expression of RAD54L mRNA (PMID 19167446)
- [Coumestrol co-treated with 2,3-bis(3'-hydroxybenzyl)butyrolactone] results in increased expression of RANBP1 mRNA (PMID 19167446)
- [Coumestrol co-treated with 2,3-bis(3'-hydroxybenzyl)butyrolactone] results in increased expression of RANGAP1 mRNA (PMID 19167446)
- [Coumestrol co-treated with 2,3-bis(3'-hydroxybenzyl)butyrolactone] results in decreased expression of RAPGEF2 mRNA (PMID 19167446)
- [Coumestrol co-treated with 2,3-bis(3'-hydroxybenzyl)butyrolactone] results in increased expression of RAPGEFL1 mRNA (PMID 19167446)
- [Coumestrol co-treated with 2,3-bis(3'-hydroxybenzyl)butyrolactone] results in decreased expression of RASD1 mRNA (PMID 19167446)
- [Coumestrol co-treated with Resveratrol] results in decreased expression of RASD1 mRNA (PMID 19167446)
- [Coumestrol co-treated with 2,3-bis(3'-hydroxybenzyl)butyrolactone] results in decreased expression of RASEF mRNA (PMID 19167446)
- [Coumestrol co-treated with 2,3-bis(3'-hydroxybenzyl)butyrolactone] results in decreased expression of RASL11B mRNA (PMID 19167446)
- [Coumestrol co-treated with 2,3-bis(3'-hydroxybenzyl)butyrolactone] results in decreased expression of RASSF3 mRNA (PMID 19167446)
- [Coumestrol co-treated with 2,3-bis(3'-hydroxybenzyl)butyrolactone] results in increased expression of RAVER1 mRNA (PMID 19167446)
- [Coumestrol co-treated with 2,3-bis(3'-hydroxybenzyl)butyrolactone] results in decreased expression of RB1CC1 mRNA (PMID 19167446)
- [Coumestrol co-treated with 2,3-bis(3'-hydroxybenzyl)butyrolactone] results in increased expression of RBBP4 mRNA (PMID 19167446)
- [Coumestrol co-treated with 2,3-bis(3'-hydroxybenzyl)butyrolactone] results in increased expression of RBBP8 mRNA (PMID 19167446)
- [Coumestrol co-treated with Resveratrol] results in increased expression of RBBP8 mRNA (PMID 19167446)
- [Coumestrol co-treated with 2,3-bis(3'-hydroxybenzyl)butyrolactone] results in increased expression of RBBP9 mRNA (PMID 19167446)
- [Coumestrol co-treated with 2,3-bis(3'-hydroxybenzyl)butyrolactone] results in decreased expression of RBFOX2 mRNA (PMID 19167446)
- [Coumestrol co-treated with 2,3-bis(3'-hydroxybenzyl)butyrolactone] results in increased expression of RBM10 mRNA (PMID 19167446)
- [Coumestrol co-treated with 2,3-bis(3'-hydroxybenzyl)butyrolactone] results in increased expression of RBM15 mRNA (PMID 19167446)
- [Coumestrol co-treated with Resveratrol] results in increased expression of RBM15 mRNA (PMID 19167446)
- [Coumestrol co-treated with Resveratrol] results in increased expression of RBM24 mRNA (PMID 19167446)
- [Coumestrol co-treated with 2,3-bis(3'-hydroxybenzyl)butyrolactone] results in decreased expression of RBMS1 mRNA (PMID 19167446)
- [Coumestrol co-treated with Resveratrol] results in decreased expression of RBMS1 mRNA (PMID 19167446)
- [Coumestrol co-treated with 2,3-bis(3'-hydroxybenzyl)butyrolactone] results in decreased expression of RCAN1 mRNA (PMID 19167446)
- [Coumestrol co-treated with 2,3-bis(3'-hydroxybenzyl)butyrolactone] results in increased expression of RCCD1 mRNA (PMID 19167446)
- [Coumestrol co-treated with Resveratrol] results in increased expression of RCCD1 mRNA (PMID 19167446)
- [Coumestrol co-treated with 2,3-bis(3'-hydroxybenzyl)butyrolactone] results in decreased expression of RCOR3 mRNA (PMID 19167446)
- [Coumestrol co-treated with 2,3-bis(3'-hydroxybenzyl)butyrolactone] results in increased expression of RDM1 mRNA (PMID 19167446)
- [Coumestrol co-treated with 2,3-bis(3'-hydroxybenzyl)butyrolactone] results in increased expression of RECQL4 mRNA (PMID 19167446)
- [Coumestrol co-treated with Resveratrol] results in increased expression of RECQL4 mRNA (PMID 19167446)
- [Coumestrol co-treated with 2,3-bis(3'-hydroxybenzyl)butyrolactone] results in increased expression of REEP3 mRNA (PMID 19167446)
- [Coumestrol co-treated with Resveratrol] results in increased expression of REEP4 mRNA (PMID 19167446)
- [Coumestrol co-treated with 2,3-bis(3'-hydroxybenzyl)butyrolactone] results in decreased expression of REEP5 mRNA (PMID 19167446)
- [Coumestrol co-treated with 2,3-bis(3'-hydroxybenzyl)butyrolactone] results in increased expression of RERG mRNA (PMID 19167446)
- [Coumestrol co-treated with Resveratrol] results in increased expression of RERG mRNA (PMID 19167446)
- [Coumestrol co-treated with 2,3-bis(3'-hydroxybenzyl)butyrolactone] results in increased expression of RET mRNA (PMID 19167446)
